Left side:
- a medium-chain fatty acid [medium-chain fatty acid anion]: CHEBI:59558; formula CO2R, charge -1; SMILES *C(=O)[O-]
- ATP [ATP(4−)]: CHEBI:30616; formula C10H12N5O13P3, charge -4; SMILES Nc1ncnc2c1ncn2[C@@H]1O[C@H](COP(=O)([O-])OP(=O)([O-])OP(=O)([O-])[O-])[C@@H](O)[C@H]1O
- H(+) [hydron]: CHEBI:15378; formula H, charge 1; SMILES [H+]
Right side:
- a medium-chain fatty acyl-AMP [medium-chain fatty acyl-AMP(1−)]: CHEBI:141140; formula C11H12N5O8PR, charge -1; SMILES *C(=O)OP(=O)([O-])OC[C@H]1O[C@@H](n2cnc3c(N)ncnc32)[C@H](O)[C@@H]1O
- diphosphate [diphosphate(3−)]: CHEBI:33019; formula HO7P2, charge -3; SMILES O=P([O-])([O-])OP(=O)([O-])O
Reaction SMILES (left to right): *C(=O)[O-].NC1=NC=NC2=C1N=CN2[C@@H]1O[C@H](COP(=O)([O-])OP(=O)([O-])OP(=O)([O-])[O-])[C@@H](O)[C@H]1O.[H+]>>*C(=O)OP(=O)([O-])OC[C@H]1O[C@@H](N2/C=N\C3=C2N=CN=C3N)[C@H](O)[C@@H]1O.O=P([O-])([O-])OP(=O)([O-])O
Status: approved, chemically balanced.

Enzymes curated in Swiss-Prot (6 proteins, 5 organisms):
- Mycobacterium tuberculosis (strain ATCC 25618 / H37Rv): fadD10, Medium/long-chain-fatty-acid--[acyl-carrier-protein] ligase FadD10 (P9WQ55; physiological direction left-to-right; curator inference; PMID:22451903, PMID:23625916); car, Carboxylic acid reductase (Q50631; physiological direction left-to-right; experimental; PMID:19182784)
- Moorena producens (strain JHB): jamA, Medium-chain-fatty-acid--[acyl-carrier-protein] ligase JamA (Q6E7K9; physiological direction left-to-right; curator inference; PMID:15217615)
- Mycobacterium tuberculosis (strain CDC 1551 / Oshkosh): fadD10, Medium/long-chain-fatty-acid--[acyl-carrier-protein] ligase FadD10 (P9WQ54; physiological direction left-to-right; by similarity)
- Streptomyces coeruleorubidus: scoC, Fatty acid--[acyl-carrier-protein] ligase ScoC (P0DX14; physiological direction left-to-right; curator inference; PMID:28634299)
- Teredinibacter turnerae (strain ATCC 39867 / T7901): ttuA, Medium-chain-fatty-acid--[acyl-carrier-protein] ligase TtuA (C5BK10; curator inference; PMID:26441143)

Literature: PMID:19182784

These participants make up RHEA:56920: a medium-chain fatty acid + ATP + H(+) = a medium-chain fatty acyl-AMP + diphosphate
Comment: RHEA:56920 part of RHEA:50460
Specific form of: a fatty acid + ATP + H(+) = a fatty acyl-AMP + diphosphate (RHEA:44600)
General form of 3 reaction(s):
- dodecanoate + ATP + H(+) = dodecanoyl-AMP + diphosphate (RHEA:43712)
- octanoate + ATP + H(+) = octanoyl-AMP + diphosphate (RHEA:64996)
- decanoate + ATP + H(+) = decanoyl-AMP + diphosphate (RHEA:65008)
